# exopolysaccharide degradation locus of Bifidobacterium animalis subsp. animalis (PUL0143)

Experimentally studied polysaccharide utilization locus (dbCAN-PUL).
Substrate: exopolysaccharide
Direction: degradation
Organism: Bifidobacterium animalis subsp. animalis
Genome: CP028460, 1621196-1636073
Loci: CNCMI4602_1329-CNCMI4602_1342
Evidence: sequence homology analysis
PMID: 30306201
CAZyme families: GT2,GT32
Paper: Staying alive: growth and survival of Bifidobacterium animalis subsp. animalis under in vitro and in vivo conditions. 30306201, Appl Microbiol Biotechnol. 2018 Dec;102(24):10645-10663. doi: 10.1007/s00253-018-9413-7. Epub 2018 Oct 10.

Members of the Bifidobacterium genus are widely used as probiotics in fermented milk products. Bifidobacterium animalis subsp. animalis CNCM I-4602 grows and survives poorly in reconstituted skimmed milk (RSM). Availing of genome and transcriptome information, this poor growth and survival phenotype in milk was substantially improved by the addition of certain compounds, such as yeast extract, uric acid, glutathione, cysteine, ferrous sulfate, and a combination of magnesium sulfate and manganese sulfate. Carbohydrate utilization of CNCM I-4602 was also investigated, allowing the identification of several carbohydrate utilization gene clusters, and highlighting this strain's inability to utilize lactose, unlike the type strain of this subspecies, B. animalis subsp. animalis ATCC25527 and the B. animalis subsp. lactis subspecies. In addition, the ability of B. animalis subsp. animalis CNCM I-4602 to colonize a murine model was investigated, which showed that this strain persists in the murine gut for a period of at least 4 weeks. Associated in vivo transcriptome analysis revealed that, among other genes, a gene cluster encoding a predicted type IVb tight adherence (Tad) pilus was upregulated, indicating that this extracellular structure plays a role in the colonization/adaptation of the murine gastrointestinal tract by this strain.

Genes in order:

CNCMI4602_1329, 1-891 (-)
CNCMI4602_1330, 905-2356 (-)
CNCMI4602_1331, 2432-3451 (-)
CNCMI4602_1332, 3647-5083 (+): transporter, TC 2.A.66.2.16
CNCMI4602_1335, 5989-7002 (-): transporter, TC 4.D.1.1.3
CNCMI4602_1336, 6995-8341 (-)
CNCMI4602_1337, 8338-9231 (-)
CNCMI4602_1338, 9244-10008 (-)
CNCMI4602_1339, 10010-10897 (-): CAZyme, GT2_Glycos_transf_2 + GT2
CNCMI4602_1340, 11050-11982 (-): CAZyme, GT32
CNCMI4602_1341, 11997-13244 (-)
CNCMI4602_1342, 13343-14878 (-): transporter, TC 9.B.18.1.2